Organism: Homo sapiens (Human)

Member: 1-acylglycerol-3-phosphate O-acyltransferase PNPLA3, gene PNPLA3, UniProt Q9NST1, EC 2.3.1.51, 3.1.1.4, 3.1.1.3
  a 1-acyl-sn-glycero-3-phosphate + an acyl-CoA = a 1,2-diacyl-sn-glycero-3-phosphate + CoA [RHEA:19709] PMID:21878620, PMID:22560221
  a triacylglycerol + H2O = a diacylglycerol + a fatty acid + H(+) [RHEA:12044] PMID:15364929, PMID:20034933, PMID:21878620, PMID:22560221
  a 1-acylglycerol + a 1,3-diacylglycerol = a triacylglycerol + glycerol [RHEA:44440] PMID:15364929
  a 1-acylglycerol + a 1,2-diacylglycerol = a triacylglycerol + glycerol [RHEA:44436] PMID:15364929
  2 a 1-acylglycerol = a 1,2-diacylglycerol + glycerol [RHEA:44432] PMID:15364929
  1-(9Z-octadecenoyl)-sn-glycero-3-phosphate + (9Z)-octadecenoyl-CoA => 1,2-di-(9Z-octadecenoyl)-sn-glycero-3-phosphate + CoA [RHEA:37131] PMID:22560221
  1-(9Z-octadecenoyl)-sn-glycero-3-phosphate + hexadecanoyl-CoA => 1-(9Z)-octadecenoyl-2-hexadecanoyl-sn-glycero-3-phosphate + CoA [RHEA:37143] PMID:22560221
  1-(9Z-octadecenoyl)-sn-glycero-3-phosphate + (9Z,12Z)-octadecadienoyl-CoA => 1-(9Z)-octadecenoyl-2-(9Z,12Z)-octadecadienoyl-sn-glycero-3-phosphate + CoA [RHEA:37159] PMID:22560221
  1-(9Z-octadecenoyl)-sn-glycero-3-phosphate + (5Z,8Z,11Z,14Z)-eicosatetraenoyl-CoA => 1-(9Z)-octadecenoyl-2-(5Z,8Z,11Z,14Z)-eicosatetraenoyl-sn-glycero-3-phosphate + CoA [RHEA:37443] PMID:22560221
  2 1-(9Z-octadecenoyl)-glycerol => 1,2-di-(9Z-octadecenoyl)-glycerol + glycerol [RHEA:38323] PMID:15364929
  1-(9Z-octadecenoyl)-glycerol + 1,2-di-(9Z-octadecenoyl)-glycerol => 1,2,3-tri-(9Z-octadecenoyl)-glycerol + glycerol [RHEA:38327] PMID:15364929
  1-(9Z-octadecenoyl)-glycerol + 1,3-di-(9Z-octadecenoyl)-glycerol => 1,2,3-tri-(9Z-octadecenoyl)-glycerol + glycerol [RHEA:38331] PMID:15364929
  1,2,3-tri-(9Z-octadecenoyl)-glycerol + H2O => 1,3-di-(9Z-octadecenoyl)-glycerol + (9Z)-octadecenoate + H(+) [RHEA:38387] PMID:21878620
  a 1,2-diacyl-sn-glycero-3-phosphocholine + H2O => a 1-acyl-sn-glycero-3-phosphocholine + a fatty acid + H(+) [RHEA:15801] PMID:15364929
  Regulation: The triglyceride lipase activity is inhibited by BEL ((E)-6-(bromomethylene)-3-(1-naphthalenyl)-2H-tetrahydropyran-2-one), a suicide substrate inhibitor.
  Location: Membrane; Single-pass type II membrane protein. Lipid droplet
  Function: Specifically catalyzes coenzyme A (CoA)-dependent acylation of 1-acyl-sn-glycerol 3-phosphate (2-lysophosphatidic acid/LPA) to generate phosphatidic acid (PA), an important metabolic intermediate and precursor for both triglycerides and glycerophospholipids. Does not esterify other lysophospholipids. Acyl donors are long chain (at least C16) fatty acyl-CoAs: arachidonoyl-CoA, linoleoyl-CoA, oleoyl-CoA and at a lesser extent palmitoyl-CoA (PubMed:22560221). Additionally possesses low triacylglycerol lipase and CoA-independent acylglycerol transacylase activities and thus may play a role in acyl-chain remodeling of triglycerides (PubMed:15364929, PubMed:20034933, PubMed:22560221). In vitro may express hydrolytic activity against glycerolipids triacylglycerol, diacylglycerol and monoacylglycerol, with a strong preference for oleic acid as the acyl moiety (PubMed:21878620). However, the triacylglycerol hydrolase activity is controversial and may be very low (PubMed:22560221). Possesses phospholipase A2 activity (PubMed:15364929).
  Evidence for the pathway: experimental (PMID:15364929, PMID:20034933, PMID:22560221)

Pathway: Glycerolipid metabolism in Homo sapiens (Human).
